2-Acetylaminofluorene
organism not stated, Comparative Toxicogenomics Database, MeSH D015073

2-Acetylaminofluorene analog results in decreased activity of protein:
- AOX1 (PMID 3741414)

Interactions in context:
- 2-Acetylaminofluorene analog inhibits the reaction [AOX1 protein affects the oxidation of N(1)-methylnicotinamide] (PMID 3741414)
